Reaction: reduced [NADPH--hemoprotein reductase] + (+)-5-epi-aristolochene + O2 = oxidized [NADPH--hemoprotein reductase] + 2beta-hydroxy-5-epi-aristolochene + H2O
Not balanced or not checked.
Compounds:
- reduced [NADPH--hemoprotein reductase] (MNXM1090405; rheaG:11964)
- (+)-5-epi-aristolochene (MNXM1108021; chebi:23925), C15H24, charge 0, SMILES C=C(C)[C@@H]1CC=C2CCC[C@@H](C)[C@@]2(C)C1
- O2 (MNXM735438; chebi:15379), O2, charge 0, SMILES O=O
- oxidized [NADPH--hemoprotein reductase] (MNXM1090406; rheaG:11965)
- 2beta-hydroxy-5-epi-aristolochene (MNXM746665; chebi:142082), C15H24O, charge 0, SMILES C=C(C)[C@@H]1CC=C2C[C@H](O)C[C@@H](C)[C@@]2(C)C1
- H2O (WATER; mnx:WATER), H2O, charge 0, SMILES [H]O[H]

The same reaction in each source database:
- Rhea: (+)-5-epi-aristolochene + reduced [NADPH--hemoprotein reductase] + O2 = 2beta-hydroxy-5-epi-aristolochene + oxidized [NADPH--hemoprotein reductase] + H2O + H(+)

Names: premnaspirodiene oxygenase
EC numbers: 1.14.14.151 (premnaspirodiene oxygenase)
Source identifiers: Rhea 57672
MetaNetX MNXR170969
